leucodelphinidin biosynthesis

Source: MetaCyc pathway diagram

Identifier: PWY-5152

Processes:
1. NADPH + (2S)-eriodictyol + O2 + H+ => NADP+ + H2O + (2S)-dihydrotricetin
   catalysed by: flavonoid 3',5'-hydroxylase
2. (2S)-dihydrotricetin + 2-oxoglutarate + O2 => CO2 + (+)-dihydromyricetin + succinate
3. NADPH + O2 + (+)-dihydrokaempferol => (+)-taxifolin + NADP+ + H2O
   catalysed by: TT7; flavonoid 3',5'-hydroxylase; flavonoid 3'-hydroxylase
4. H+ + (+)-taxifolin + O2 + NADPH => H2O + NADP+ + (+)-dihydromyricetin
   catalysed by: flavonoid 3',5'-hydroxylase
5. 2 H+ + (+)-dihydromyricetin + NADPH => NADP+ + (2R,3S,4S)-leucodelphinidin
